arachidonate metabolites biosynthesis (MetaCyc pathway; reactions matched in BKMS-react)

- thromboxane-A synthase (EC 5.3.99.5) [Homo sapiens CYP2S1, TBXAS1; Mus musculus Cyp2s1, Tbxas1]: (5Z,13E)-(15S)-9alpha,11alpha-epidioxy-15-hydroxyprosta-5,13-dienoate = (5Z,13E)-(15S)-9alpha,11alpha-epoxy-15-hydroxythromboxa-5,13-dienoate
   note: natural substrates
   ids: KEGG R02268; MetaCyc THROMBOXANE-A-SYNTHASE-RXN; BRENDA BR12
- prostaglandin-E synthase (EC 5.3.99.3) [Homo sapiens PTGES2, PTGES, PTGES3; Mus musculus Ptges2, Ptges, Ptges3]: (5Z,13E)-(15S)-9alpha,11alpha-epidioxy-15-hydroxyprosta-5,13-dienoate = (5Z,13E)-(15S)-11alpha,15-dihydroxy-9-oxoprosta-5,13-dienoate
   note: natural substrates
   ids: KEGG R02265; MetaCyc PROSTAGLANDIN-E-SYNTHASE-RXN; SABIO-RK 2232; BRENDA BR48832
- thromboxane-A synthase (EC 5.3.99.5) [Homo sapiens CYP2S1, TBXAS1; Mus musculus Cyp2s1, Tbxas1]: (5Z,13E)-(15S)-9alpha,11alpha-epidioxy-15-hydroxyprosta-5,13-dienoate = 12-L-hydroxy-5,8,10-heptadecaotrienoic acid + malondialdehyde
   note: natural substrates
   ids: MetaCyc RXN-23397; BRENDA BS368758
- 15-hydroxyprostaglandin dehydrogenase (NAD+) (EC 1.1.1.141) [Homo sapiens HPGD; Mus musculus Hpgd]; prostaglandin-E2 9-reductase (EC 1.1.1.189) [Homo sapiens CBR1; Mus musculus Cbr1]: (5Z,13E,15S)-11alpha,15-dihydroxy-9-oxoprost-5,13-dienoate + NAD+ = (5Z,13E)-11alpha-hydroxy-9,15-dioxoprost-5,13-dienoate + NADH + H+
   note: natural substrates
   ids: KEGG R02580; MetaCyc 1.1.1.141-RXN; SABIO-RK 2487; BRENDA BR29207
-  (EC 1.1.1); 15-hydroxyicosatetraenoate dehydrogenase (EC 1.1.1.232) [Homo sapiens HPGD; Mus musculus Hpgd]: (15S)-15-hydroxy-5,8,11-cis-13-trans-icosatetraenoate + NADP+ = 15-oxo-5,8,11-cis-13-trans-icosatetraenoate + NADPH + H+
   note: natural substrates
   ids: KEGG R04518; MetaCyc 1.1.1.232-RXN,RXN-23431; BRENDA BR29270
- prostaglandin-endoperoxide synthase (EC 1.14.99.1) [Homo sapiens PTGS1, PTGS2; Mus musculus Ptgs1, Ptgs2]: arachidonate + reduced acceptor + 2 O2 = prostaglandin H2 + acceptor + H2O
   note: multi-step reaction (dioxygenase x2 and peroxidase, see R01590+R00073); natural substrates, multi-step reaction
   ids: KEGG R01599; MetaCyc PROSTAGLANDIN-ENDOPEROXIDE-SYNTHASE-RXN; SABIO-RK 1747; BRENDA BR40396,BS386235
- leukotriene-C4 synthase (EC 4.4.1.20) [Homo sapiens GSTM4, LTC4S, MGST2, MGST3; Mus musculus Gstm4, Ltc4s, Mgst2, Mgst3]: leukotriene C4 = leukotriene A4 + glutathione
   note: natural substrates
   ids: KEGG R03059; MetaCyc LEUKOTRIENE-C4-SYNTHASE-RXN; SABIO-RK 8569; BRENDA BR48007
- leukotriene-C4 hydrolase (EC 3.4.19.14) [Homo sapiens GGT1, GGT5; Mus musculus Ggt1, Ggt5]: leukotriene C4 + H2O = leukotriene D4 + L-glutamate
   note: natural substrates
   ids: MetaCyc RXN-12825; BRENDA BR49989
- prostaglandin-I synthase (EC 5.3.99.4) [Homo sapiens PTGIS; Mus musculus Ptgis]: (5Z,13E,15S)-9alpha,11alpha-epidioxy-15-hydroxyprosta-5,13-dienoate = (5Z,13E,15S)-6,9alpha-epoxy-11alpha,15-dihydroxyprosta-5,13-dienoate
   note: natural substrates
   ids: KEGG R02267; MetaCyc PROSTAGLANDIN-I-SYNTHASE-RXN; SABIO-RK 2234; BRENDA BR6442
- Prostaglandin-D synthase (EC 5.3.99.2) [Homo sapiens HPGDS, PTGDS; Mus musculus Hpgds, Ptgds]; prostaglandin-E synthase (EC 5.3.99.3) [Homo sapiens PTGES2, PTGES, PTGES3; Mus musculus Ptges2, Ptges, Ptges3]; prostaglandin-I synthase (EC 5.3.99.4) [Homo sapiens PTGIS; Mus musculus Ptgis]: (5Z,13E,15S)-9alpha,11alpha-epidioxy-15-hydroxyprosta-5,13-dienoate = (5Z,13E,15S)-9alpha,15-dihydroxy-11-oxoprosta-5,13-dienoate
   note: natural substrates
   ids: KEGG R02266; MetaCyc PROSTAGLANDIN-D-SYNTHASE-RXN; SABIO-RK 2233; BRENDA BR9
- 15-hydroxyprostaglandin dehydrogenase (NAD+) (EC 1.1.1.141) [Homo sapiens HPGD; Mus musculus Hpgd]; 15-hydroxyprostaglandin-I dehydrogenase (NADP+) (EC 1.1.1.231): prostaglandin F2alpha + NAD+ = 15-ketoprostaglandin F2alpha + NADH + H+
   note: natural substrates
   ids: KEGG R02683; MetaCyc RXN-21138; BRENDA BS187205
- no enzyme assigned: prostaglandin F2alpha = 2,3,4,5-tetranor-prostaglandin FM
   note: natural substrates
   ids: MetaCyc RXN-23404
- trans-1,2-dihydrobenzene-1,2-diol dehydrogenase (EC 1.3.1.20) [Homo sapiens AKR1C1, AKR1C2, DHDH; Mus musculus Dhdh]; no enzyme assigned; prostaglandin-F synthase (EC 1.1.1.188) [Homo sapiens AKR1C3]; 3alpha(17beta)-hydroxysteroid dehydrogenase (NAD+) (EC 1.1.1.239) [Homo sapiens AKR1C3, HSD17B2, HSD17B8, HSD17B6, HSD17B10; Mus musculus Hsd17b2, Hsd17b8, Hsd17b6, Hsd17b10]; 17beta-estradiol 17-dehydrogenase (EC 1.1.1.62) [Homo sapiens AKR1C1, AKR1C2, AKR1C3, AKR1C4, HSD17B11, HSD17B12, HSD17B13, HSD17B1, HSD17B2, HSD17B3, HSD17B7, HSD17B8; Mus musculus Hsd17b11, Hsd17b12, Hsd17b13, Hsd17b1, Hsd17b2, Hsd17b3, Hsd17b7, Hsd17b8, Dhrs11, Hsd17b6, Hsd17b10]: prostaglandin D2 + NADPH + H+ = prostaglandin 9alpha,11beta-F2 + NADP+
   note: natural substrates
   ids: KEGG R02799; MetaCyc RXN-23402; SABIO-RK 7733; BRENDA BS371126
- no enzyme assigned: Prostaglandin D2 <=> Prostaglandin J2 + H2O
   note: unclear reaction; natural substrates
   ids: KEGG R02801; MetaCyc RXN-23405
- no enzyme assigned: prostaglandin D2 = 2,3-dinor-11-epi-prostaglandin F2alpha
   note: |FRAME: CPD-24736| was recovered from the urine of both normal monkeys and humans when infused with radiolabeled |FRAME: 5Z13E-15S-9-ALPHA15-DIHYDROXY-11-O|, where it represented approximately 1% and 4% of the infused radiolabeled dose, respectively. It has also been recovered from the urine of mastocytosis patients, where it is excreted in large amounts.; natural substrates
   ids: MetaCyc RXN-23400
- no enzyme assigned: prostaglandin D2 = 15-dehydro-13,14-dihydro-prostaglandin D2
   note: natural substrates
   ids: MetaCyc RXN-23401
- no enzyme assigned: prostaglandin D2 + NADP+ = prostaglandin K2 + NADPH + H+
   note: natural substrates
   ids: MetaCyc RXN-23408
- 13,14-dehydro-15-oxoprostaglandin 13-reductase (EC 1.3.1.48) [Homo sapiens PTGR1, PTGR2, PTGR3; Mus musculus Ptgr1, Ptgr2, Ptgr3]: 15-ketoprostaglandin E2 + NADPH + H+ = 13,14-dihydro-15-keto-prostaglandin E2 + NADP+
   note: natural substrates
   ids: KEGG R04557; MetaCyc 15-OXOPROSTAGLANDIN-13-REDUCTASE-RXN; SABIO-RK 10868; BRENDA BS395315
- 13,14-dehydro-15-oxoprostaglandin 13-reductase (EC 1.3.1.48) [Homo sapiens PTGR1, PTGR2, PTGR3; Mus musculus Ptgr1, Ptgr2, Ptgr3]: 15-ketoprostaglandin E2 + NADH + H+ = 13,14-dihydro-15-ketoprostaglandin E2 + NAD+
   note: natural substrates
   ids: KEGG R04556; MetaCyc 15-OXOPROSTAGLANDIN-13-REDUCTASE-RXN_WOP; BRENDA BS451507
- soluble epoxide hydrolase (EC 3.3.2.10) [Homo sapiens EPHX3, EPHX2; Mus musculus Ephx3, Ephx2; Saccharomyces cerevisiae S288C LAP2; Arabidopsis thaliana LKHA4]; microsomal epoxide hydrolase (EC 3.3.2.9) [Homo sapiens EPHX1; Mus musculus Ephx1]: (5Z,11Z,14Z)-8,9-epoxyeicosa-5,11,14-trienoic acid + H2O = (5Z,11Z,14Z)-8,9-dihydroxyeicosa-5,11,14-trienoic acid
   note: natural substrates
   ids: KEGG R07110; MetaCyc RXN-23424; SABIO-RK 7613; BRENDA BS403048
- soluble epoxide hydrolase (EC 3.3.2.10) [Homo sapiens EPHX3, EPHX2; Mus musculus Ephx3, Ephx2; Saccharomyces cerevisiae S288C LAP2; Arabidopsis thaliana LKHA4]; microsomal epoxide hydrolase (EC 3.3.2.9) [Homo sapiens EPHX1; Mus musculus Ephx1]: (5Z,8Z,11Z)-14,15-epoxyeicosa-5,8,11-trienoic acid + H2O = (5Z,8Z,11Z)-14,15-dihydroxyeicosa-5,8,11-trienoic acid
   note: natural substrates
   ids: KEGG R07108; MetaCyc RXN-23426; SABIO-RK 7611; BRENDA BS403050,BS431276
- soluble epoxide hydrolase (EC 3.3.2.10) [Homo sapiens EPHX3, EPHX2; Mus musculus Ephx3, Ephx2; Saccharomyces cerevisiae S288C LAP2; Arabidopsis thaliana LKHA4]; microsomal epoxide hydrolase (EC 3.3.2.9) [Homo sapiens EPHX1; Mus musculus Ephx1]: (5Z,8Z,14Z)-11,12-epoxyeicosa-5,8,14-trienoic acid + H2O = (5Z,8Z,14Z)-11,12-dihydroxyeicosa-5,8,14-trienoic acid
   note: natural substrates
   ids: KEGG R07109; MetaCyc RXN-23425; SABIO-RK 7612; BRENDA BS403051
- soluble epoxide hydrolase (EC 3.3.2.10) [Homo sapiens EPHX3, EPHX2; Mus musculus Ephx3, Ephx2; Saccharomyces cerevisiae S288C LAP2; Arabidopsis thaliana LKHA4]; microsomal epoxide hydrolase (EC 3.3.2.9) [Homo sapiens EPHX1; Mus musculus Ephx1]: (8Z,11Z,14Z)-5,6-epoxyeicosa-8,11,14-trienoic acid + H2O = (8Z,11Z,14Z)-5,6-dihydroxyeicosa-8,11,14-trienoic acid
   note: natural substrates
   ids: KEGG R07111; MetaCyc RXN-23422; BRENDA BS403082
- prostamide/prostaglandin F2alpha synthase (EC 1.11.1.20) [Homo sapiens PRXL2B; Mus musculus Prxl2b]: thioredoxin + (5Z,9alpha,11alpha,13E,15S)-9,11-epidioxy-15-hydroxy-prosta-5,13-dienoate = thioredoxin disulfide + (5Z,9alpha,11alpha,13E,15S)-9,11,15-trihydroxyprosta-5,13-dienoate
   note: natural substrates
   ids: MetaCyc RXN-12122; SABIO-RK 15153; BRENDA BR49412
- hydroperoxy icosatetraenoate isomerase (EC 5.4.4.7) [Homo sapiens CYP2J2, ALOXE3; Mus musculus Aloxe3]: 12(S)-HPETE <=> Hepoxilin A3
   note: natural substrates
   ids: KEGG R07039; MetaCyc RXN-14948
- phospholipid-hydroperoxide glutathione peroxidase (EC 1.11.1.12) [Homo sapiens GPX1, GPX2, GPX4, GSTA1, GSTA2; Mus musculus Gpx1, Gpx2, Gpx4, Gsta1, Gsta2; Arabidopsis thaliana GPX1, GPX6]: 2 Glutathione + 12(S)-HPETE <=> Glutathione disulfide + 12(S)-HETE + H2O
   note: natural substrates
   ids: MetaCyc RXN-20569
- phospholipid-hydroperoxide glutathione peroxidase (EC 1.11.1.12) [Homo sapiens GPX1, GPX2, GPX4, GSTA1, GSTA2; Mus musculus Gpx1, Gpx2, Gpx4, Gsta1, Gsta2; Arabidopsis thaliana GPX1, GPX6]; glutathione peroxidase (EC 1.11.1.9) [Homo sapiens CP, GPX1, GPX2, GPX3, GPX4, GPX6; Mus musculus Cp, Gpx1, Gpx2, Gpx3, Gpx4, Gpx6; Saccharomyces cerevisiae S288C GRX1, GRX2, GPX1, URE2; Escherichia coli K-12 btuE; Arabidopsis thaliana GPX2, GPX3, GPX4, GPX5, GPX7, GPX8]: 2 Glutathione + 5(S)-HPETE <=> Glutathione disulfide + 5(S)-HETE + H2O
   note: natural substrates
   ids: KEGG R07034; MetaCyc RXN-20570; SABIO-RK 7538
- no enzyme assigned: Prostaglandin E2 <=> Prostaglandin A2 + H2O
   note: unclear reaction; |FRAME: 5Z13E-15S-1115-DIHYDROXY-9-OXOPROS "Prostaglandin E2"| loses water moiety and transforms to |FRAME: CPD-21228|. The latter is further transformed to |FRAME: CPD-24163|. |FRAME: CPD-24163 "Prostaglandin C2"| can be also transformed to |FRAME: CPD-24162| |CITS: [234423]|.; natural substrates
   ids: KEGG R02583; MetaCyc RXN-22183
- no enzyme assigned: prostaglandin E2 + NADP+ = prostaglandin K2 + NADPH + H+
   note: natural substrates
   ids: MetaCyc RXN-23409
- no enzyme assigned: prostaglandin E2 = 11-epi-prostaglandin E2
   note: natural substrates
   ids: MetaCyc RXN-23411
-  (EC 1.14.14): prostaglandin E2 + dioxygen + reduced [NADPH-hemoprotein reductase] = 20-hydroxyprostaglandin E2 + H2O + oxidized [NADPH-hemoprotein reductase]
   note: natural substrates, generic, protein
   ids: MetaCyc RXN-23412
- no enzyme assigned: prostaglandin E2 = tetranor-PGEM
   note: natural substrates
   ids: MetaCyc RXN-23413
-  (EC SPONTANEOUS): Prostaglandin I2 + H2O <=> 6-Keto-prostaglandin F1alpha
   note: multi-step reaction   non-enzymatic; natural substrates, multi-step reaction
   ids: KEGG R03521; MetaCyc RXN-23398
-  (EC SPONTANEOUS): Thromboxane A2 + H2O <=> Thromboxane B2
   note: non-enzymatic; natural substrates
   ids: KEGG R03878; MetaCyc RXN-23416
- phospholipid-hydroperoxide glutathione peroxidase (EC 1.11.1.12) [Homo sapiens GPX1, GPX2, GPX4, GSTA1, GSTA2; Mus musculus Gpx1, Gpx2, Gpx4, Gsta1, Gsta2; Arabidopsis thaliana GPX1, GPX6]: 2 Glutathione + 15(S)-HPETE <=> Glutathione disulfide + (15S)-15-Hydroxy-5,8,11-cis-13-trans-eicosatetraenoate + H2O
   note: The reduction of HpETE to HETE was initially attributed to |FRAME: EC-1.11.1.9| |CITS: [6816802][10549853]|. However, several studies have found that this enzyme is neither required nor kinetically competent for conversion of HpETE to HETE |CITS: [ 3086940][2501828]|. The reaction may be catalyzed by |FRAME: EC-1.11.1.12|.; natural substrates
   ids: KEGG R07035; MetaCyc RXN66-490
- leukotriene-B4 20-monooxygenase (EC 1.14.14.94) [Homo sapiens CYP4F2, CYP4F3; Mus musculus Cyp4f14]: leukotriene B4 + dioxygen + reduced [NADPH-hemoprotein reductase] = 20-hydroxy-leukotriene B4 + oxidized [NADPH-hemoprotein reductase] + H2O
   note: natural substrates, generic, protein
   ids: MetaCyc LEUKOTRIENE-B4-20-MONOOXYGENASE-RXN
-  (EC 1.14.14.M19): arachidonate + dioxygen + reduced [NADPH-hemoprotein reductase] = 5,6-EET + H2O + oxidized [NADPH-hemoprotein reductase]
   note: natural substrates, generic, protein
   ids: MetaCyc RXN-19055
-  (EC 1.14.14.M19): arachidonate + dioxygen + reduced [NADPH-hemoprotein reductase] = 8,9-EET + H2O + oxidized [NADPH-hemoprotein reductase]
   note: natural substrates, generic, protein
   ids: MetaCyc RXN-19056
-  (EC 1.14.14.M19): arachidonate + dioxygen + reduced [NADPH-hemoprotein reductase] = 11,12-EET + H2O + oxidized [NADPH-hemoprotein reductase]
   note: natural substrates, generic, protein
   ids: MetaCyc RXN-19057
-  (EC 1.14.14.M19): arachidonate + dioxygen + reduced [NADPH-hemoprotein reductase] = 14,15-EET + H2O + oxidized [NADPH-hemoprotein reductase]
   note: natural substrates, generic, protein
   ids: MetaCyc RXN-19058
-  (EC 1.14.14): arachidonate + reduced [NADPH-hemoprotein reductase] + dioxygen = 20-hydroxyarachidonate + oxidized [NADPH-hemoprotein reductase] + H2O
   note: natural substrates, generic, protein
   ids: MetaCyc RXN-19677
-  (EC 1.13.11): arachidonate + dioxygen = (15R)-HpETE
   note: No enzyme has been shown to catalyze this reaction. cf |FRAME: EC-1.13.11.33|.; natural substrates
   ids: MetaCyc RXN-23393
- no enzyme assigned: 15(R)-HETE + dioxygen = 15 epi-lipoxin A4
   note: natural substrates
   ids: MetaCyc RXN-23396
- no enzyme assigned: arachidonate + dioxygen + H2O = 8-epi-prostaglandin F2alpha
   note: natural substrates
   ids: MetaCyc RXN-23417
- no enzyme assigned: arachidonate + dioxygen + H2O = 5-iso prostaglandin F2alpha-VI
   note: natural substrates
   ids: MetaCyc RXN-23418
- no enzyme assigned: arachidonate + dioxygen + H2O = 11-HETE + hydrogen peroxide
   note: natural substrates
   ids: MetaCyc RXN-23419
-  (EC 1.14.14): arachidonate + reduced [NADPH-hemoprotein reductase] + dioxygen = 9-HETE + oxidized [NADPH-hemoprotein reductase] + H2O
   note: natural substrates, generic, protein
   ids: MetaCyc RXN-23420
- arachidonate 15-lipoxygenase (EC 1.13.11.33) [Homo sapiens ALOX12, ALOX15, ALOX15B; Mus musculus Alox12, Alox15]: 15(S)-HETE + dioxygen = lipoxin A4
   note: natural substrates
   ids: MetaCyc RXN-23428
- no enzyme assigned: 15(S)-HETE + dioxygen + reduced two electron carrier = 8,15-diHETE + oxidized electron carrier + H2O
   note: natural substrates, generic
   ids: MetaCyc RXN-23430
- no enzyme assigned: 5(S)-HETE + dioxygen + reduced two electron carrier = 5(S),15(S)-diHETE + oxidized electron carrier + H2O
   note: natural substrates, generic
   ids: MetaCyc RXN-23434
- leukotriene-B4 20-monooxygenase (EC 1.14.14.94) [Homo sapiens CYP4F2, CYP4F3; Mus musculus Cyp4f14]: 20-hydroxy-leukotriene B4 + dioxygen + reduced [NADPH-hemoprotein reductase] = 20-carboxy-leukotriene B4 + oxidized [NADPH-hemoprotein reductase] + H2O + H+
   note: natural substrates, generic, protein
   ids: MetaCyc RXN-23440
- no enzyme assigned: 13,14-dihydro-prostaglandin F2alpha + oxidized electron carrier = 15-dehydro-13,14-dihydro-prostaglandin F2alpha + reduced two electron carrier
   note: natural substrates, generic
   ids: MetaCyc RXN-23394
- no enzyme assigned: 6-oxoprostaglandin F1alpha + NADP+ = 6-oxo-prostaglandin E1 + NADPH + H+
   note: natural substrates
   ids: MetaCyc RXN-23399
- no enzyme assigned: 11-epi-prostaglandin F2alpha = 15-dehydro-13,14-dihydro-prostaglandin F2alpha
   note: natural substrates
   ids: MetaCyc RXN-23403
- no enzyme assigned: 15-dehydro-13,14-dihydro-prostaglandin E2 = bicyclo prostaglandin E2 + H2O
   note: natural substrates
   ids: MetaCyc RXN-23410
- no enzyme assigned: (15S)-HpETE + L-cysteine + H+ = eoxin E4 + H2O
   note: natural substrates
   ids: MetaCyc RXN-23427
- phospholipid-hydroperoxide glutathione peroxidase (EC 1.11.1.12) [Homo sapiens GPX1, GPX2, GPX4, GSTA1, GSTA2; Mus musculus Gpx1, Gpx2, Gpx4, Gsta1, Gsta2; Arabidopsis thaliana GPX1, GPX6]: (8S)-HpETE + glutathione = 8(S)-HETE + H2O + glutathione disulfide
   note: natural substrates
   ids: MetaCyc RXN-23433
- phospholipase A2 (EC 3.1.1.4) [Homo sapiens ABHD3, PLA2G1B, PLA2G4A, PLA2G4B, PLA2G4C, PLA2G4D, PLA2G4E, PLA2G4F, PLA2G3, PLA2G5, PLA2G2A, PLA2G2D; Mus musculus Abhd3, Pla2g1b, Pla2g4a, Pla2g4b, Pla2g4c, Pla2g4d, Pla2g4e, Pla2g4f, Pla2g3, Pla2g5, Pla2g2a, Pla2g2c; Saccharomyces cerevisiae S288C LPL1; Escherichia coli K-12 pldA; Arabidopsis thaliana PLA2-ALPHA, PLA2-BETA, PLA2-GAMMA, PLA2-DELTA]: [glycerolipid]-arachidonate + H2O = arachidonate + glycerolipid + H+
   note: natural substrates
   ids: MetaCyc RXN-23520
- leukotriene-A4 hydrolase (EC 3.3.2.6) [Homo sapiens LTA4H; Mus musculus Lta4h]: leukotriene A4 + H2O = leukotriene B4
   note: natural substrates
   ids: KEGG R03057; MetaCyc LEUKOTRIENE-A4-HYDROLASE-RXN; SABIO-RK 2902; BRENDA BR48209
- no enzyme assigned: leukotriene A4 + H2O = 6-trans-leukotriene B4
   note: natural substrates
   ids: MetaCyc RXN-23435
- phospholipid-hydroperoxide glutathione peroxidase (EC 1.11.1.12) [Homo sapiens GPX1, GPX2, GPX4, GSTA1, GSTA2; Mus musculus Gpx1, Gpx2, Gpx4, Gsta1, Gsta2; Arabidopsis thaliana GPX1, GPX6]: (15R)-HpETE + glutathione = 15(R)-HETE + glutathione disulfide + H2O
   note: cf. |FRAME: EC-1.11.1.12|.; natural substrates
   ids: MetaCyc RXN-23395
-  (EC 2.3.2); membrane dipeptidase (EC 3.4.13.19) [Homo sapiens DPEP1, DPEP2; Mus musculus Dpep1, Dpep2]: Leukotriene D4 + H2O <=> Leukotriene E4 + Glycine
   note: dipeptidase; natural substrates
   ids: KEGG R05055; MetaCyc RXN66-337
- no enzyme assigned: leukotriene D4 = 11-trans-leukotriene D4
   note: natural substrates
   ids: MetaCyc RXN-23436
- no enzyme assigned: Prostaglandin J2 <=> Delta-12-Prostaglandin J2
   note: natural substrates
   ids: KEGG R05058; MetaCyc RXN-23406
-  (EC 1.1.1): 12(S)-HETE + NADP+ = 12-oxo-ETE + NADPH + H+
   note: natural substrates
   ids: MetaCyc RXN-23432
-  (EC 1.1.1);  (EC 1.1.1.M76): 5(S)-HETE + NADP+ <=> 5-OxoETE + NADPH + H+
   note: natural substrates
   ids: MetaCyc RXN-22994
- no enzyme assigned: prostaglandin A2 = prostaglandin B2
   note: natural substrates
   ids: MetaCyc RXN-23415
- 13,14-dehydro-15-oxoprostaglandin 13-reductase (EC 1.3.1.48) [Homo sapiens PTGR1, PTGR2, PTGR3; Mus musculus Ptgr1, Ptgr2, Ptgr3]: 15-dehydro-13,14-dihydro-prostaglandin F2alpha + NADP+ = 15-dehydro-prostaglandin F2alpha + NADPH + H+
   note: natural substrates
   ids: MetaCyc RXN-23392; SABIO-RK 10869
- arachidonate 12-lipoxygenase (EC 1.13.11.31) [Homo sapiens ALOX12, ALOX15; Mus musculus Alox12, Alox15, Alox12e]: arachidonate + O2 = (5Z,8Z,10E,14Z)-(12S)-12-hydroperoxyicosa-5,8,10,14-tetraenoate
   note: natural substrates
   ids: KEGG R01596; MetaCyc ARACHIDONATE-12-LIPOXYGENASE-RXN; SABIO-RK 1745; BRENDA BR37067
- linoleate 13S-lipoxygenase (EC 1.13.11.12) [Homo sapiens ALOX15; Mus musculus Alox15; Arabidopsis thaliana LOX2, LOX3, LOX4, LOX6]; arachidonate 15-lipoxygenase (EC 1.13.11.33) [Homo sapiens ALOX12, ALOX15, ALOX15B; Mus musculus Alox12, Alox15]: arachidonate + O2 = (5Z,8Z,11Z,13E)-(15S)-15-hydroperoxyicosa-5,8,11,13-tetraenoate
   note: natural substrates
   ids: KEGG R01593; MetaCyc ARACHIDONATE-15-LIPOXYGENASE-RXN; SABIO-RK 1742; BRENDA BR47601
- arachidonate 5-lipoxygenase (EC 1.13.11.34) [Homo sapiens ALOX5; Mus musculus Alox5]: arachidonate + O2 = (6E,8Z,11Z,14Z)-(5S)-5-hydroperoxyicosa-6,8,11,14-tetraenoate
   note: first step of two-step reaction (R08527, R01595+R03058)   subsequently R03058; natural substrates
   ids: KEGG R01595; MetaCyc ARACHIDONATE-5-LIPOXYGENASE-RXN; SABIO-RK 1744; BRENDA BR49525
-  (EC 1.13.11); arachidonate 8-lipoxygenase (EC 1.13.11.40): arachidonate + O2 = (5Z,9E,11Z,14Z)-(8S)-8-hydroperoxyeicosa-5,9,11,14-tetraenoate
   note: natural substrates
   ids: KEGG R07053; MetaCyc ARACHIDONATE-8-LIPOXYGENASE-RXN; BRENDA BS375051
- no enzyme assigned: leukotriene E4 = 11-trans leukotriene E4
   note: natural substrates
   ids: MetaCyc RXN-23437
- no enzyme assigned: Delta-12-Prostaglandin J2 <=> 15-Deoxy-Delta12,14-PGJ2 + H2O
   note: natural substrates
   ids: KEGG R07067; MetaCyc RXN-23407
- arachidonate 5-lipoxygenase (EC 1.13.11.34) [Homo sapiens ALOX5; Mus musculus Alox5]: (6E,8Z,11Z,14Z)-(5S)-5-hydroperoxyicosa-6,8,11,14-tetraenoate = leukotriene A4 + H2O
   note: second step of two-step reaction (R08527, R01595+R03058)   following after R01595; The product of the second reaction, (7E,9E,11Z,14Z)-(5S,6S)-5,6 epoxyicosa-7,9,11,14-tetraenoate, is leukotriene A(4).; natural substrates
   ids: KEGG R03058; MetaCyc RXN-8647; BRENDA BR49526
Gene names in square brackets are Swiss-Prot proteins with that EC number.